Category: Anaphase promoting complex
Organism: Homo sapiens
Source: HGNC, mainclass

Members (14):
ANAPC1, ANAPC10, ANAPC11, ANAPC13, ANAPC15, ANAPC16, ANAPC2, ANAPC4, ANAPC5, ANAPC7, CDC16, CDC23, CDC26, CDC27